Inhibin subunits
Organism: Homo sapiens
Source: HGNC, mainclass

Members (5):
1. INHA, INHBA, INHBB, INHBC, INHBE